Glycolysis in Bacillus cereus (strain Q1)

Class: Carbohydrate degradation

Sub-pathway: D-glyceraldehyde 3-phosphate and glycerone phosphate from D-glucose
Step 3 of 4: ATP-dependent 6-phosphofructokinase, gene pfkA (BCQ_4403), UniProt B9J099, EC 2.7.1.11
  beta-D-fructose 6-phosphate + ATP = beta-D-fructose 1,6-bisphosphate + ADP + H(+) [RHEA:16109]
  Cofactors: Mg(2+)
  Regulation: Allosterically activated by ADP and other diphosphonucleosides, and allosterically inhibited by phosphoenolpyruvate.
  Location: Cytoplasm
  Function: Catalyzes the phosphorylation of D-fructose 6-phosphate to fructose 1,6-bisphosphate by ATP, the first committing step of glycolysis.
  Evidence for the pathway: by sequence model

Sub-pathway: pyruvate from D-glyceraldehyde 3-phosphate
Step 2 of 5: Phosphoglycerate kinase, gene pgk (BCQ_4943), UniProt B9J4M7, EC 2.7.2.3
  (2R)-3-phosphoglycerate + ATP = (2R)-3-phospho-glyceroyl phosphate + ADP [RHEA:14801]
  Location: Cytoplasm
  Evidence for the pathway: by sequence model
Step 3 of 5: 2,3-bisphosphoglycerate-dependent phosphoglycerate mutase, gene gpmA (BCQ_2406), UniProt B9J102, EC 5.4.2.11
  (2R)-2-phosphoglycerate = (2R)-3-phosphoglycerate [RHEA:15901]
  Function: Catalyzes the interconversion of 2-phosphoglycerate and 3-phosphoglycerate.
  Evidence for the pathway: by sequence model
Step 4 of 5: Enolase, gene eno (BCQ_4940), UniProt B9J4M4, EC 4.2.1.11
  (2R)-2-phosphoglycerate = phosphoenolpyruvate + H2O [RHEA:10164]
  Cofactors: Mg(2+)
  Location: Cytoplasm. Secreted. Cell surface
  Evidence for the pathway: by sequence model
